Reaction: L-Cysteine + CTP + D-4'-Phosphopantothenate <-> Diphosphate + CMP + (R)-4'-Phosphopantothenoyl-L-cysteine (SABIO-RK)

Enterococcus faecalis: phosphopantothenate---cysteine ligase (EC 6.3.2.5). Source: Characterization and Kinetics of Phosphopantothenoylcysteine Synthetase from Enterococcus faecalis (PMID 19182993).
  L-Cysteine + D-4'-Phosphopantothenate + CTP => CMP + (R)-4'-Phosphopantothenoyl-L-cysteine + Diphosphate; rate law Ping Pong Bi-Uni Uni-Bi; recombinant; pH 7.6, 37 °C; Ki(CTP) 0.000652 ± 0.000345 M, concentration(D-4'-Phosphopantothenate) 2.5e-05 to 0.001 M, Km(CTP) 0.000156 ± 1.7e-05 M, Km(D-4'-Phosphopantothenate) 1.7e-05 ± 6e-06 M, concentration(unknown compound) 8.25e-08 M, concentration(L-Cysteine) 2.5e-05 to 0.001 M, concentration(CTP) 2.5e-05 to 0.001 M, Km(L-Cysteine) 8.6e-05 ± 7e-06 M, kcat 2.9 ± 0.1 s^-1
  CTP + L-Cysteine + D-4'-Phosphopantothenate => CMP + Diphosphate + (R)-4'-Phosphopantothenoyl-L-cysteine; rate law Competitive product inhibition; recombinant; pH 7.6, 37 °C; concentration(L-Cysteine) 0.001 M, kcat 2.9 ± 0.1 s^-1, concentration(D-4'-Phosphopantothenate) 0.00015 M, Km(D-4'-Phosphopantothenate) 1.7e-05 ± 6e-06 M, concentration(CTP) 5e-05 to 0.001 M, Km(CTP) 0.000156 ± 1.7e-05 M, Ki(CMP) 0.000766 ± 9e-05 M, concentration(CMP) 0 to 0.001 M, concentration(unknown compound) 8.25e-08 M, Km(L-Cysteine) 8.6e-05 ± 7e-06 M, Kd(CTP) 0.000652 ± 0.000345 M
  L-Cysteine + D-4'-Phosphopantothenate + CTP => Diphosphate + (R)-4'-Phosphopantothenoyl-L-cysteine + CMP; rate law Mixed product inhibition; recombinant; pH 7.6, 37 °C; concentration(unknown compound) 8.25e-08 M, Km(L-Cysteine) 8.6e-05 ± 7e-06 M, Ki(CMP) 0.000522 ± 2.3e-05 M, Km(CTP) 0.000156 ± 1.7e-05 M, concentration(L-Cysteine) 0.001 M, concentration(D-4'-Phosphopantothenate) 2.5e-05 to 0.001 M, Km(D-4'-Phosphopantothenate) 1.7e-05 ± 6e-06 M, concentration(CMP) 0 to 0.001 M, kcat 2.9 ± 0.1 s^-1, Kd(CTP) 0.000652 ± 0.000345 M, concentration(CTP) 0.0003 M
  D-4'-Phosphopantothenate + CTP + L-Cysteine => Diphosphate + (R)-4'-Phosphopantothenoyl-L-cysteine + CMP; rate law Uncompetitive product inhibition; recombinant; pH 7.6, 37 °C; concentration(CTP) 0.0003 M, concentration(unknown compound) 8.25e-08 M, concentration(CMP) 0 to 0.001 M, kcat 2.9 ± 0.1 s^-1, Km(CTP) 0.000156 ± 1.7e-05 M, concentration(L-Cysteine) 2.5e-05 to 0.001 M, Km(L-Cysteine) 8.6e-05 ± 7e-06 M, Ki(CMP) 0.000732 ± 9.7e-05 M, concentration(D-4'-Phosphopantothenate) 0.0003 M, Km(D-4'-Phosphopantothenate) 1.7e-05 ± 6e-06 M, Kd(CTP) 0.000652 ± 0.000345 M
Escherichia coli: phosphopantothenate---cysteine ligase (EC 6.3.2.5), coaBC (P0ABQ0). Source: Phosphopantothenoylcysteine synthetase from Escherichia coli. Identification and characterization of the last unidentified coenzyme A biosynthetic enzyme in bacteria (PMID 11278255).
  D-4'-Phosphopantothenate + CTP + L-Cysteine => CMP + (R)-4'-Phosphopantothenoyl-L-cysteine + Diphosphate; activated by Mg2+; cofactor Riboflavin-5-phosphate; recombinant; pH 7.6, 22 °C; concentration(unknown compound) 0.03 mg/ml, concentration(CTP) 0 to 0.0035 M, Km(CTP) 0.00029 M, kcat 0.8833 s^-1, Km(L-Cysteine) 0.00024 M, concentration(Mg2+) 0.002 M, concentration(L-Cysteine) 0 to 0.0035 M, concentration(D-4'-Phosphopantothenate) 0 to 0.0025 M, Km(D-4'-Phosphopantothenate) 0.00029 M